Kinetic measurements of one enzymatic reaction
Bos taurus: xanthine oxidase (EC 1.17.3.2), XDH (P80457). Source: Xanthine oxidase from human liver: purification and characterization (PMID 3010873).
  forward direction; tissue milk; rate law Michaelis-Menten; pH 6.8, 37 °C; Km(Allopurinol) 1.7e-06 ± 2e-07 M, Vmax 4.7e-05 ± 2.333e-06 mol s^-1 g^-1
Homo sapiens: xanthine oxidase (EC 1.17.3.2), XDH (P47989). Source: Xanthine oxidase from human liver: purification and characterization (PMID 3010873).
  forward direction; tissue liver; rate law Michaelis-Menten; pH 6.8, 37 °C; Km(Allopurinol) 4e-06 ± 5e-07 M, Vmax 2.95e-05 ± 1.5e-06 mol s^-1 g^-1

Reaction: H2O + O2 + Allopurinol <-> H2O2 + Alloxanthine (SABIO-RK)
MetaNetX Reaction: MNXR130901